Organism: Homo sapiens
Source: GO_Intercell, functional category of intercellular communication

Members (495):
1. , ADA2, ADCYAP1, ADIPOQ, ADM, ADM2, AGRP, AGT, AIMP1, ALKAL1, ALKAL2, AMBN, AMELX, AMH, ANG, ANGPT1, ANGPT2, ANGPTL3, ANGPTL8, APELA, APLN, APOA1, APOA2, APOB, APOE, AREG, ARTN, AVP, BAG6, BDNF, BGLAP, BMP1, BMP10, BMP15, BMP2, BMP3, BMP4, BMP5, BMP6, BMP7, BMP8A, BMP8B, BTC, C17orf99, C1QTNF12, C1QTNF4, C1QTNF9, CALCA, CALCB, CARTPT
2. CCK, CCL1, CCL11, CCL13, CCL14, CCL15, CCL16, CCL17, CCL18, CCL19, CCL2, CCL20, CCL21, CCL22, CCL23, CCL24, CCL25, CCL26, CCL27, CCL28, CCL3, CCL3L1, CCL4, CCL4L1, CCL5, CCL7, CCL8, CCN3, CCN6, CD274, CD40LG, CD48, CD70, CD80, CDNF, CER1, CGA, CGB1, CGB2, CGB7, CGB8, CHGB, CHLSN, CKLF, CLCF1, CLEC11A, CLU, CMTM1, CMTM2, CMTM3
3. CMTM5, CMTM7, CMTM8, COLEC10, COPA, CORT, CRH, CRIPTO3, CRLF1, CSF1, CSF2, CSF3, CSH1, CSH2, CSHL1, CSPG5, CTF1, CTSG, CX3CL1, CXCL1, CXCL10, CXCL11, CXCL12, CXCL13, CXCL14, CXCL2, CXCL3, CXCL5, CXCL6, CXCL8, CXCL9, DAND5, DEFB103B, DEFB104A, DEFB109B, DEFB110, DEFB114, DEFB130A, DEFB130B, DEFB133, DEFB4A, DKK1, DLL1, DPP4, EBI3, EDA, EDN1, EDN2, EDN3, EFEMP1
4. EFNA5, EGF, ENDOU, ENHO, EPGN, EPO, EREG, ERFE, F2RL2, FAM3B, FAM3C, FAM3D, FASLG, FBN2, FBN3, FGF1, FGF10, FGF12, FGF16, FGF17, FGF18, FGF19, FGF2, FGF20, FGF21, FGF22, FGF23, FGF3, FGF4, FGF5, FGF6, FGF7, FGF8, FGF9, FLRT2, FLRT3, FLT3LG, FNDC5, FSHB, GAL, GALP, GAS6, GAST, GCG, GDF1, GDF10, GDF11, GDF15, GDF2, GDF3
5. GDF5, GDF6, GDF7, GDF9, GDNF, GFRAL, GH1, GH2, GHRH, GHRL, GIP, GKN1, GMFG, GNRH1, GNRH2, GPHA2, GPHB5, GPI, GPR15LG, GREM1, GREM2, GRN, GRP, GUCA2A, HAMP, HBEGF, HCRT, HDGF, HDGFL3, HGF, HLA-C, HLA-E, HMGB2, HSP90AB1, HSPA8, IAPP, ICOSLG, IFNA10, IFNA13, IFNA14, IFNA16, IFNA17, IFNA2, IFNA21, IFNA4, IFNA5, IFNA6, IFNA7, IFNA8, IFNB1
6. IFNE, IFNG, IFNK, IFNL1, IFNL2, IFNL3, IFNL4, IFNW1, IGF1, IGF2, IGFBP2, IGFBP5, IGFBP7, IL10, IL11, IL12A, IL12B, IL13, IL15, IL16, IL17A, IL17B, IL17C, IL17D, IL17F, IL18, IL19, IL1A, IL1B, IL1F10, IL1RN, IL2, IL20, IL21, IL22, IL23A, IL24, IL25, IL26, IL27, IL3, IL31, IL32, IL33, IL34, IL36A, IL36B, IL36G, IL36RN, IL37
7. IL4, IL5, IL6, IL7, IL9, INHA, INHBA, INHBB, INHBC, INHBE, INS, INS-IGF2, INSL3, INSL4, INSL5, INSL6, JAG1, KITLG, KL, KNG1, LACRT, LAMA5, LEFTY1, LEFTY2, LEP, LGALS1, LGALS3, LGALS9, LGI1, LHB, LIF, LRRC32, LTA, LTB, MANF, MDK, METRN, METRNL, MIA, MICA, MIF, MLN, MMRN2, MSMP, MSTN, NBL1, NDP, NECTIN2, NECTIN4, NENF
8. NGF, NMB, NODAL, NOG, NPFF, NPPA, NPPB, NPPC, NPVF, NPY, NRG1, NRG2, NRG3, NRG4, NRROS, NRTN, NTF3, NTF4, NTS, OGN, OSM, OSTN, OXT, PDGFA, PDGFB, PDGFC, PDGFD, PDYN, PENK, PF4, PF4V1, PGF, PGLYRP1, PMCH, PMCHL1, PNOC, POMC, PPBP, PPY, PRL, PRLH, PROK1, PSPN, PTH, PTHLH, PTN, PYY, PYY3, QRFP, REG1A
9. REG3A, RELN, RETN, RETNLB, RLN1, RLN2, RLN3, S100A4, SCG2, SCGB3A1, SCT, SECTM1, SEMA3A, SEMA3B, SEMA3C, SEMA3D, SEMA3E, SEMA3F, SEMA3G, SEMA5A, SEMA7A, SFRP2, SHH, SLURP1, SPP1, SPX, SST, STC1, STC2, TAFA1, TAFA2, TAFA3, TAFA4, TAFA5, TFF1, TG, TGFA, TGFB1, TGFB2, TGFB3, THBS4, THNSL2, THPO, TNF, TNFSF10, TNFSF11, TNFSF12, TNFSF13, TNFSF13B, TNFSF14
10. TNFSF15, TNFSF18, TNFSF4, TNFSF8, TNFSF9, TRH, TSHB, TSLP, TTR, UCN, UCN2, UCN3, ULBP1, ULBP2, UTS2, UTS2B, VEGFA, VEGFB, VEGFC, VEGFD, VGF, VIP, VSTM1, WNT1, WNT10A, WNT10B, WNT11, WNT16, WNT2, WNT2B, WNT3, WNT3A, WNT4, WNT5A, WNT5B, WNT6, WNT7A, WNT7B, WNT8A, WNT8B, WNT9A, WNT9B, XCL1, XCL2, ZP3

Category: ligand